Drug: Norepinephrine hydrochoride
KEGG drug D08284
Also called: (-)-Noradrenaline hydrochloride; Arterenol (TN)

[Properties]
  Formula: C8H11NO3. HCl
  Exact mass: 205.0506
  Mol weight: 205.64

[Efficacy]
  Antihypotensive, Vasoconstrictor, Adrenergic receptor agonist

[Targets]
  ADRA1
  ADRA2
  ADRB

[Pathways of the targets]
  Calcium signaling pathway (hsa04020)
  Neuroactive ligand-receptor interaction (hsa04080)
  Adrenergic signaling in cardiomyocytes (hsa04261)
  Vascular smooth muscle contraction (hsa04270)

[Metabolism]
  Enzyme: COMT, MAO

[Class]
  Cardiovascular agent
  DG01703  Cardiotonic
  DG01699  Catecholamine cardiotonic
  DG01456  Adrenergic receptor agonist
  DG01951  Catecholamine adrenergic receptor agonist
  Metabolizing enzyme substrate
  DG01592  COMT substrate
  DG02917  MAO substrate

[Classification]
  Anatomical Therapeutic Chemical (ATC) classification > C CARDIOVASCULAR SYSTEM > C01 CARDIAC THERAPY > C01C CARDIAC STIMULANTS EXCL. CARDIAC GLYCOSIDES > C01CA Adrenergic and dopaminergic agents > C01CA03 Norepinephrine
  Drug groups > Cardiovascular agent > DG01703  Cardiotonic > DG01699  Catecholamine cardiotonic > DG00212  Norepinephrine
  Drug groups > Cardiovascular agent > DG01456  Adrenergic receptor agonist > DG00212  Norepinephrine
  Drug groups > Cardiovascular agent > DG01951  Catecholamine adrenergic receptor agonist > DG00212  Norepinephrine
  Drug groups > Metabolizing enzyme substrate > DG01592  COMT substrate > DG00212  Norepinephrine
  Drug groups > Metabolizing enzyme substrate > DG02917  MAO substrate > DG00212  Norepinephrine
  Target-based classification of drugs > G Protein-coupled receptors > Rhodopsin family > Adrenaline > ADRA1
  Target-based classification of drugs > G Protein-coupled receptors > Rhodopsin family > Adrenaline > ADRA2
  Target-based classification of drugs > G Protein-coupled receptors > Rhodopsin family > Adrenaline > ADRB
  Drug metabolizing enzymes and transporters [br08309.html] > Drug metabolizing enzymes

[Comment]
  Catecholamine derivative
  ATC code: C01CA03
  Chemical structure group: DG00212
  Product (DG00212): D00076<JP> D05206<US>

[Cross-references]
  CAS: 329-56-6
  PubChem: 96024971
  LigandBox: D08284
